Regulon: AraR regulon
Organism: Bacillus amyloliquefaciens FZB42
Source: RegPrecise 3
Regulator type: Transcription factor
Regulation mode: repressor
Size: 13 genes in 5 operons
Method: comparative genomics reconstruction; positions are relative to the first gene's start codon
Biological process: Arabinose utilization
Effector: Arabinose
Regulator family: GntR/Others
Regulator locus tag: RBAM_031330
Regulog: AraR - Bacillales

Regulated operons:
- araE. Sites: TTATTTGTGCGTACTAATTT at -152 (score 5.4); TCATAAGTACGTACAAATGT at -109 (score 5.6). Genes: araE (RBAM_031320): L-arabinose-proton symporter.
- abnA. Site: TTTTTTGTCTGTACAAATAT at -105 (score 5.2). Genes: abnA (RBAM_025870): Arabinan endo-1,5-alpha-L-arabinosidase (EC 3.2.1.99).
- araR. Sites: ACATTTGTACGTACTTATGA at -167 (score 5.6); AAATTAGTACGCACAAATAA at -124 (score 5.4). Genes: araR (RBAM_031330): Transcriptional repressor of arabinoside utilization, GntR family.
- araA-araB-araD-araL-egsA-araN-araP-araQ-abfA. Sites: AAAATTGTTCGTACAAATAA at -99 (score 5.8); ATATTCGTACGTATATTTTT at -57 (score 5.3). Genes: araA (RBAM_025860): L-arabinose isomerase (EC 5.3.1.4); araB (RBAM_025850): Ribulokinase (EC 2.7.1.16); araD (RBAM_025840): L-ribulose-5-phosphate 4-epimerase (EC 5.1.3.4); araL (RBAM_025830): L-arabinose utilization protein; egsA (RBAM_025820): Glycerol-1-phosphate dehydrogenase [NAD(P)] (EC 1.1.1.261); araN (RBAM_025810): Alpha-arabinosides ABC transport system, substrate-binding protein; araP (RBAM_025800): Alpha-arabinosides ABC transport system, permease protein 1; araQ (RBAM_025790): Alpha-arabinosides ABC transport system, permease protein 2; abfA (RBAM_025780): Alpha-N-arabinofuranosidase (EC 3.2.1.55).
- xsa. Site: TAATTGGTTCGTACAAATTA at -169 (score 5.6). Genes: xsa (RBAM_025570): Alpha-N-arabinofuranosidase 2 (EC 3.2.1.55).
